Butanoate metabolism in Komagataella pastoris
Subsystem of Irani2015 - Genome-scale metabolic model of P.pastoris N-glycosylation (BioModels BIOMD0000001096), a genome-scale metabolic model of Komagataella pastoris. It holds 1 reaction.

- CoA_C21H36N7O16P3S + ATP_C10H16N5O13P3 + Acetoacetate_C4H6O3 <=> Diphosphate_H4O7P2 + AMP_C10H14N5O7P + Acetoacetyl-CoA_C25H40N7O18P3S in the mitochondrion. Acetoacetate:CoA ligase (AMP-forming), no gene assigned.